Variation in Tropical Reef Symbiont Metagenomes Defined by Secondary Metabolism
Variation in Tropical Reef Symbiont Metagenomes Defined by Secondary Metabolism. Mohamed S. Donia, et al. PLoS One. 2011;6(3):e17897. PMC3062557, F1

Center: Prochloron cells (top) from the ascidian L. patella (bottom). Surrounding are ten pathway types identified, comprising 15 distinct biosynthetic gene clusters in the metagenomes of P1, P2 and P3. Compounds that have been chemically isolated are indicated by an asterisk; the remainder are genome-based predictions.
